EC 3.3.2.4: trans-epoxysuccinate hydrolase

Other names: trans-epoxysuccinate hydratase
Class: Hydrolases (EC 3.-.-.-) > Acting on ether bonds (EC 3.3.-.-) > Ether hydrolases (EC 3.3.2.-)
Reaction catalysed:
- trans-2,3-epoxysuccinate + H2O = (2R,3S)-tartrate
Rhea reactions: trans-2,3-epoxysuccinate + H2O = (2R,3S)-tartrate (RHEA:20740)
Comments:
- Acts on both optical isomers of the substrate.
- Formerly EC 4.2.1.37.
